Phosphatidylinositol 3-kinase

Organism: Homo sapiens

Subunits
Phosphatidylinositol-4,5-bisphosphate 3-kinase catalytic subunit alpha isoform (PIK3CA, UniProt P42336), EC 2.7.1.153; 2.7.11.1. Phosphorylates PtdIns, PtdIns4P and PtdIns(4,5)P2 with a preference for PtdIns(4,5)P2
Phosphatidylinositol 3-kinase regulatory subunit alpha (PIK3R1, UniProt P27986). Binds to activated (phosphorylated) protein-Tyr kinases, through its SH2 domain, and acts as an adapter, mediating the association of the p110 catalytic unit to the plasma membrane. Necessary for the insulin-stimulated increase in glucose uptake and glycogen synthesis in insulin-sensitive tissues

Reactions it takes part in
High affinity immunoglobulin epsilon receptor + Tyrosine-protein kinase SYK => GRB2-associated-binding protein 2 + 1-phosphatidylinositol 4,5-bisphosphate phosphodiesterase gamma-1 + Phosphatidylinositol 3-kinase + Lymphocyte cytosolic protein 2 + Guanine nucleotide exchange factor VAV3 + Linker for activation of T-cells family member 1
GRB2-associated-binding protein 2 => Phosphatidylinositol 3-kinase
Phosphatidylinositol 3-kinase => 1-phosphatidylinositol 4,5-bisphosphate phosphodiesterase gamma-1 + [Pyruvate dehydrogenase [lipoamide]] kinase isozyme 1, mitochondrial + Ras-related C3 botulinum toxin substrate 1